A human signalling or metabolic network element (an asterisk marks a variant)

Definition
EGFR* -> PI3K -> PIP3 -> AKT -| BAD

Steps
1) EGFR* activates PI3K (PIK3CA, PIK3CB, PIK3CD).
2) PI3K leads to PIP3 (Phosphatidylinositol-3, 4, 5-trisphosphate).
3) PIP3 activates AKT (AKT1, AKT2, AKT3).
4) AKT inhibits BAD.

Variants
  1956v2 (EGFR*)  EGFR mutation in non-small cell lung cancer
  1956v3 (EGFR*)  First generation TKI-resistant EGFR mutation

Metabolites
  Phosphatidylinositol-3,4,5-trisphosphate (C05981)

Genes
  EGFR; epidermal growth factor receptor (GeneID 1956)
  PIK3CA; phosphatidylinositol-4,5-bisphosphate 3-kinase catalytic subunit alpha (GeneID 5290)
  PIK3CB; phosphatidylinositol-4,5-bisphosphate 3-kinase catalytic subunit beta (GeneID 5291)
  PIK3CD; phosphatidylinositol-4,5-bisphosphate 3-kinase catalytic subunit delta (GeneID 5293)
  AKT1; AKT serine/threonine kinase 1 (GeneID 207)
  AKT2; AKT serine/threonine kinase 2 (GeneID 208)
  AKT3; AKT serine/threonine kinase 3 (GeneID 10000)
  BAD; BCL2 associated agonist of cell death (GeneID 572)

The network described above: Mutation-activated EGFR to PI3K signaling pathway
KEGG network element N00036, Homo sapiens
Type: Variant

Network maps
  Non-small cell lung cancer (nt06266)
  PI3K signaling (cancer) (nt06214)

Pathways
  Non-small cell lung cancer (hsa05223)

Diseases
  Non-small cell lung cancer (H00014)

References
  Osada H and Takahashi T. Genetic alterations of multiple tumor suppressors and oncogenes in the carcinogenesis and progression of lung cancer. Oncogene 21:7421-34 (2002) doi:10.1038/sj.onc.1205802
  Hirsch FR et al. Epidermal growth factor family of receptors in preneoplasia and lung cancer: perspectives for targeted therapies. Lung Cancer 41 Suppl 1:S29-42 (2003) doi:10.1016/S0169-5002(03)00137-5
